Organism: Streptococcus mitis B6
Source: RegPrecise 3
Regulator type: RNA regulatory element
Size: 3 genes in 1 operons
Method: comparative genomics reconstruction; positions are relative to the first gene's start codon

Regulated operons:
- rplU-ysxB-rpmA. Element: ATCCTGTGCAACCGC... at -123 (score 43.3). Genes: rplU (smi_0926): LSU ribosomal protein L21p; ysxB (smi_0927): hypothetical protein; rpmA (smi_0928): LSU ribosomal protein L27p.

Regulon: L21_leader regulon
Biological process: Ribosome biogenesis
Regulator family: RF00559
Regulog: L21_leader - Streptococcaceae
